MNXR191644: reaction in the MetaNetX namespace

Reaction: nitrite + a ferrohemoglobin + 2 H(+) = nitric oxide + a ferrihemoglobin + H2O
Mass and charge balanced.
Compounds:
- nitrite (MNXM107; chebi:16301), NO2, charge -1, SMILES O=N[O-]
- a ferrohemoglobin (MNXM11562; metacycM:Ferrohemoglobins), C40H37FeN7O5*2, charge -1, SMILES [*]N[C@@H](CC1=CNC=[N+]1[Fe-2]123N4C5=CC6=[N+]1C(=CC1=C(C=C)C(C)=C(C=C7C(C)=C(CCC(=O)[O-])C(=[N+]72)C=C4C(CCC(=O)[O-])=C5C)N13)C(C)=C6C=C)C([*])=O
- H(+) (MNXM1; mnx:PROTON), H, charge 1, SMILES [H+]
- nitric oxide (MNXM1107902; chebi:16480), NO, charge 0, SMILES [N]=O
- a ferrihemoglobin (MNXM17642; metacycM:Ferrihemoglobins), C40H37FeN7O5*2, charge 0, SMILES [*]N[C@@H](CC1=CNC=[N+]1[Fe-]123N4C5=CC6=[N+]1C(=CC1=C(C=C)C(C)=C(C=C7C(C)=C(CCC(=O)[O-])C(=[N+]72)C=C4C(CCC(=O)[O-])=C5C)N13)C(C)=C6C=C)C([*])=O
- H2O (WATER; mnx:WATER), H2O, charge 0, SMILES [H]O[H]
EC numbers: 1.7.2; 1.7.2.-

The same reaction in each source database:
- MetaCyc RXN-16805: a ferrihemoglobin + nitric oxide + OH- <= a ferrohemoglobin + nitrite + H+
- ModelSEED rxn41331: H2O + NO + Ferrihemoglobins = H+ + Nitrite + Ferrohemoglobins
